Organism: Homo sapiens
Source: HGNC, functional category of intercellular communication
Parent category: intracellular intercellular related

Members (2):
- COLGALT1, COLGALT2

Category: collagen galactosyltransferase